Porphyrin metabolism (part 2 of 2)
KEGG reference pathway map00860

Further reactions:
* Chlorophyll a => Chlorophyllide. Reaction R05618: Chlorophyll a + H2O <=> Chlorophyllide + Phytol [EC 3.1.1.14]. Catalysed by chlorophyllase (K08099). Genes: Arabidopsis CLH1, CLH2.
* Chlorophyllide => 7(1)-Hydroxychlorophyllide a. Reaction R08203: Chlorophyllide + Oxygen + NADPH + H+ <=> 7(1)-Hydroxychlorophyllide a + H2O + NADP+ [EC 1.14.13.122]. Catalysed by chlorophyllide a oxygenase (CAO, K13600). Genes: Arabidopsis CH1.
* 7(1)-Hydroxychlorophyllide a => Chlorophyllide b. Reaction R08204: 7(1)-Hydroxychlorophyllide a + Oxygen + NADPH + H+ <=> Chlorophyllide b + 2 H2O + NADP+ [EC 1.14.13.122]. Catalysed by chlorophyllide a oxygenase (CAO, K13600). Genes: Arabidopsis CH1.
* Chlorophyllide b => 7(1)-Hydroxychlorophyllide a. Reaction R08914: 7(1)-Hydroxychlorophyllide a + NAD+ <=> Chlorophyllide b + NADH + H+ [EC 1.1.1.294]. Catalysed by chlorophyll(ide) b reductase (NOL, NYC1, K13606). Genes: Arabidopsis NYC1, NOL.
* Reaction R09066: 7(1)-Hydroxychlorophyllide a <=> Chlorophyllide.
* Chlorophyllide => Pheophorbide a. Reaction R09033: Chlorophyllide + 2 H+ <=> Pheophorbide a + Magnesium cation [EC 4.99.1.10]. Catalysed by magnesium dechelatase (SGR, SGRL, K22013). Genes: Arabidopsis AT1G44000, AT4G11910, AT4G11911, NYE1.
* Pheophorbide a => Red chlorophyll catabolite. Reaction R08921: Pheophorbide a + 2 Reduced ferredoxin + 2 H+ + Oxygen <=> Red chlorophyll catabolite + 2 Oxidized ferredoxin [EC 1.14.15.17]. Catalysed by pheophorbide a oxygenase (PAO, ACD1, K13071). Genes: Arabidopsis ACD1.
* Red chlorophyll catabolite => Primary fluorescent chlorophyll catabolite. Reaction R09032: Primary fluorescent chlorophyll catabolite + 2 Oxidized ferredoxin <=> Red chlorophyll catabolite + 2 Reduced ferredoxin + 2 H+ [EC 1.3.7.12]. Catalysed by red chlorophyll catabolite reductase (RCCR, ACD2, K13545). Genes: Arabidopsis ACD2.
* Pheophorbide a => Pyropheophorbide a. Reaction R08974: Pheophorbide a + H2O <=> Pyropheophorbide a + Methanol + CO2 [EC 3.1.1.82]. Catalysed by pheophorbidase (PPD, MES16, K13544). Genes: Arabidopsis MES16.
* Chlorophyllide => 3-Vinylbacteriochlorophyllide a. Reaction R09053: Chlorophyllide + 2 Reduced ferredoxin + ATP + H2O + 2 H+ <=> 3-Vinylbacteriochlorophyllide a + 2 Oxidized ferredoxin + ADP + Orthophosphate [EC 1.3.7.15]. Catalysed by 3,8-divinyl chlorophyllide a/chlorophyllide a reductase subunit X (bchX, K11333); 3,8-divinyl chlorophyllide a/chlorophyllide a reductase subunit Y (bchY, K11334); 3,8-divinyl chlorophyllide a/chlorophyllide a reductase subunit Z (bchZ, K11335).
* 3-Vinylbacteriochlorophyllide a => 3-Hydroxyethylbacteriochlorophyllide a. Reaction R09054: 3-Vinylbacteriochlorophyllide a + H2O <=> 3-Hydroxyethylbacteriochlorophyllide a [EC 4.2.1.165]. Catalysed by 3-vinyl bacteriochlorophyllide hydratase (bchF, K11336).
* 3-Hydroxyethylbacteriochlorophyllide a => Bacteriochlorophyllide a. Reaction R09055: 3-Hydroxyethylbacteriochlorophyllide a + NAD+ <=> Bacteriochlorophyllide a + NADH + H+ [EC 1.1.1.396]. Catalysed by bacteriochlorophyllide a dehydrogenase (bchC, K11337).
* Reaction R09056: Bacteriochlorophyllide a <=> Bacteriochlorophyllide b.
* Bacteriochlorophyllide b => Geranylgeranyl bacteriochlorophyllide b. Reaction R11517: Bacteriochlorophyllide b + Geranylgeranyl diphosphate <=> Geranylgeranyl bacteriochlorophyllide b + Diphosphate [EC 2.5.1.133]. Catalysed by chlorophyll/bacteriochlorophyll a synthase (chlG, bchG, K04040). Genes: Arabidopsis G4.
* Geranylgeranyl bacteriochlorophyllide b => Bacteriochlorophyll b. Reaction R11518: Geranylgeranyl bacteriochlorophyllide b + 3 NADPH + 3 H+ <=> Bacteriochlorophyll b + 3 NADP+ [EC 1.3.1.111]. Catalysed by geranylgeranyl diphosphate/geranylgeranyl-bacteriochlorophyllide a reductase (chlP, bchP, K10960). Genes: Arabidopsis AT1G74470.
* Bacteriochlorophyllide a => Geranylgeranyl bacteriochlorophyllide a. Reaction R11514: Geranylgeranyl diphosphate + Bacteriochlorophyllide a <=> Geranylgeranyl bacteriochlorophyllide a + Diphosphate [EC 2.5.1.133]. Catalysed by chlorophyll/bacteriochlorophyll a synthase (chlG, bchG, K04040). Genes: Arabidopsis G4.
* Geranylgeranyl bacteriochlorophyllide a => Bacteriochlorophyll a. Reaction R11226: Bacteriochlorophyll a + 3 NADP+ <=> Geranylgeranyl bacteriochlorophyllide a + 3 NADPH + 3 H+ [EC 1.3.1.111]. Catalysed by geranylgeranyl diphosphate/geranylgeranyl-bacteriochlorophyllide a reductase (chlP, bchP, K10960). Genes: Arabidopsis AT1G74470.
* Chlorophyllide => 3-Hydroxyethylchlorophyllide a. Reaction R09059: Chlorophyllide + H2O <=> 3-Hydroxyethylchlorophyllide a [EC 4.2.1.165]. Catalysed by 3-vinyl bacteriochlorophyllide hydratase (bchF, K11336).
* 3-Hydroxyethylchlorophyllide a => 3-Hydroxyethylbacteriochlorophyllide a. Reaction R09060: 3-Hydroxyethylchlorophyllide a + 2 Reduced ferredoxin + ATP + H2O + 2 H+ <=> 3-Hydroxyethylbacteriochlorophyllide a + 2 Oxidized ferredoxin + ADP + Orthophosphate [EC 1.3.7.15]. Catalysed by 3,8-divinyl chlorophyllide a/chlorophyllide a reductase subunit X (bchX, K11333); 3,8-divinyl chlorophyllide a/chlorophyllide a reductase subunit Y (bchY, K11334); 3,8-divinyl chlorophyllide a/chlorophyllide a reductase subunit Z (bchZ, K11335).
* Chlorophyllide => 8-Ethyl-12-methyl-3-vinylbacteriochlorophyllide d. Reaction R09061: Chlorophyllide + H2O <=> 8-Ethyl-12-methyl-3-vinylbacteriochlorophyllide d + Methanol + CO2 [EC 3.1.1.100]. Catalysed by chlorophyllide a hydrolase (bciC, K21058).
* 8-Ethyl-12-methyl-3-vinylbacteriochlorophyllide d => 8,12-Diethyl-3-vinylbacteriochlorophyllide d. Reaction R11507: 8-Ethyl-12-methyl-3-vinylbacteriochlorophyllide d + S-Adenosyl-L-methionine <=> 8,12-Diethyl-3-vinylbacteriochlorophyllide d + S-Adenosyl-L-homocysteine [EC 2.1.1.331]. Catalysed by bacteriochlorophyllide d C-12(1)-methyltransferase (bchR, K13602).
* 8,12-Diethyl-3-vinylbacteriochlorophyllide d => 12-Ethyl-8-propyl-3-vinylbacteriochlorophyllide d. Reaction R11508: 8,12-Diethyl-3-vinylbacteriochlorophyllide d + S-Adenosyl-L-methionine <=> 12-Ethyl-8-propyl-3-vinylbacteriochlorophyllide d + S-Adenosyl-L-homocysteine [EC 2.1.1.332]. Catalysed by bacteriochlorophyllide d C-8(2)-methyltransferase (bchQ, K13601).
* 12-Ethyl-8-propyl-3-vinylbacteriochlorophyllide d => 12-Ethyl-8-isobutyl-3-vinylbacteriochlorophyllide d. Reaction R11509: 12-Ethyl-8-propyl-3-vinylbacteriochlorophyllide d + S-Adenosyl-L-methionine <=> 12-Ethyl-8-isobutyl-3-vinylbacteriochlorophyllide d + S-Adenosyl-L-homocysteine [EC 2.1.1.332]. Catalysed by bacteriochlorophyllide d C-8(2)-methyltransferase (bchQ, K13601).
* Links 12-Ethyl-8-isobutyl-3-vinylbacteriochlorophyllide d and 12-Ethyl-8-isobutylbacteriochlorophyllide d. Reaction R11513: 12-Ethyl-8-isobutyl-3-vinylbacteriochlorophyllide d + H2O <=> 12-Ethyl-8-isobutylbacteriochlorophyllide d [EC 4.2.1.169]. Catalysed by 3-vinyl bacteriochlorophyllide hydratase (bchV, K13603).
* Links 12-Ethyl-8-propyl-3-vinylbacteriochlorophyllide d and 12-Ethyl-8-propylbacteriochlorophyllide d. Reaction R11512: 12-Ethyl-8-propyl-3-vinylbacteriochlorophyllide d + H2O <=> 12-Ethyl-8-propylbacteriochlorophyllide d [EC 4.2.1.169]. Catalysed by 3-vinyl bacteriochlorophyllide hydratase (bchV, K13603).
* Links 8,12-Diethyl-3-vinylbacteriochlorophyllide d and 8,12-Diethylbacteriochlorophyllide d. Reaction R11511: 8,12-Diethyl-3-vinylbacteriochlorophyllide d + H2O <=> 8,12-Diethylbacteriochlorophyllide d [EC 4.2.1.169]. Catalysed by 3-vinyl bacteriochlorophyllide hydratase (bchV, K13603).
* Links 8-Ethyl-12-methyl-3-vinylbacteriochlorophyllide d and 8-Ethyl-12-methylbacteriochlorophyllide d. Reaction R11510: 8-Ethyl-12-methyl-3-vinylbacteriochlorophyllide d + H2O <=> 8-Ethyl-12-methylbacteriochlorophyllide d [EC 4.2.1.169]. Catalysed by 3-vinyl bacteriochlorophyllide hydratase (bchV, K13603).
* Chlorophyllide b => 7(1)-Hydroxychlorophyllide a. Reaction R08915: 7(1)-Hydroxychlorophyllide a + NADP+ <=> Chlorophyllide b + NADPH + H+ [EC 1.1.1.294]. Catalysed by chlorophyll(ide) b reductase (NOL, NYC1, K13606). Genes: Arabidopsis NYC1, NOL.
* Chlorophyllide b => Chlorophyll b. Reaction R09067: Chlorophyllide b + Phytyl diphosphate <=> Chlorophyll b + Diphosphate [EC 2.5.1.62]. Catalysed by chlorophyll/bacteriochlorophyll a synthase (chlG, bchG, K04040). Genes: Arabidopsis G4.
* Chlorophyll b => Chlorophyllide b. Reaction R09068: Chlorophyll b + H2O <=> Chlorophyllide b + Phytol [EC 3.1.1.14]. Catalysed by chlorophyllase (K08099). Genes: Arabidopsis CLH1, CLH2.
* Chlorophyll b => 7(1)-Hydroxychlorophyll a. Reaction R09069: 7(1)-Hydroxychlorophyll a + NAD+ <=> Chlorophyll b + NADH + H+ [EC 1.1.1.294]. Catalysed by chlorophyll(ide) b reductase (NOL, NYC1, K13606). Genes: Arabidopsis NYC1, NOL.
* 7(1)-Hydroxychlorophyll a => Chlorophyll a. Reaction R09071: 7(1)-Hydroxychlorophyll a + 2 Reduced ferredoxin + 2 H+ <=> Chlorophyll a + 2 Oxidized ferredoxin + H2O [EC 1.17.7.2]. Catalysed by 7-hydroxymethyl chlorophyll a reductase (HCAR, K18010). Genes: Arabidopsis HCAR.
* Chlorophyll a => Pheophytin a. Reaction R08584: Chlorophyll a + 2 H+ <=> Pheophytin a + Magnesium cation [EC 4.99.1.10]. Catalysed by magnesium dechelatase (SGR, SGRL, K22013). Genes: Arabidopsis AT1G44000, AT4G11910, AT4G11911, NYE1.
* Chlorophyll b => 7(1)-Hydroxychlorophyll a. Reaction R09070: 7(1)-Hydroxychlorophyll a + NADP+ <=> Chlorophyll b + NADPH + H+ [EC 1.1.1.294]. Catalysed by chlorophyll(ide) b reductase (NOL, NYC1, K13606). Genes: Arabidopsis NYC1, NOL.
* Protochlorophyllide => Chlorophyllide. Reaction R06282: Chlorophyllide + Oxidized ferredoxin + 2 ADP + 2 Orthophosphate <=> Protochlorophyllide + Reduced ferredoxin + 2 ATP + 2 H2O [EC 1.3.7.7]. Catalysed by light-independent protochlorophyllide reductase subunit L (chlL, K04037); light-independent protochlorophyllide reductase subunit N (chlN, K04038); light-independent protochlorophyllide reductase subunit B (chlB, K04039).
* Divinylprotochlorophyllide => Divinyl chlorophyllide a. Reaction R06286: Divinyl chlorophyllide a + NADP+ <=> Divinylprotochlorophyllide + NADPH + H+ [EC 1.3.1.33]. Catalysed by protochlorophyllide reductase (por, K00218). Genes: Arabidopsis POR_C, PORB, PORA.
* Divinyl chlorophyllide a => Chlorophyllide. Reaction R06272: Divinyl chlorophyllide a + NADPH + H+ <=> Chlorophyllide + NADP+ [EC 1.3.1.75]. Catalysed by divinyl chlorophyllide a 8-vinyl-reductase (DVR, K19073). Genes: Arabidopsis PCB2.
* Reaction R06287: Divinyl chlorophyllide a <=> Divinylchlorophyll a.
* Reaction R06288: Divinylchlorophyll a <=> Chlorophyll a.
* Divinylprotochlorophyllide => Protochlorophyllide. Reaction R06896: Divinylprotochlorophyllide + NADPH + H+ <=> Protochlorophyllide + NADP+ [EC 1.3.1.75]. Catalysed by divinyl chlorophyllide a 8-vinyl-reductase (DVR, K19073). Genes: Arabidopsis PCB2.
* Divinylprotochlorophyllide => Protochlorophyllide. Reaction R11519: Protochlorophyllide + 2 Oxidized ferredoxin <=> Divinylprotochlorophyllide + 2 Reduced ferredoxin + 2 H+ [EC 1.3.7.13]. Catalysed by 3,8-divinyl protochlorophyllide a 8-vinyl-reductase (ferredoxin) (bciB, K21231).
* 13(1)-Oxo-magnesium-protoporphyrin IX 13-monomethyl ester => Divinylprotochlorophyllide. Reaction R06270: 13(1)-Oxo-magnesium-protoporphyrin IX 13-monomethyl ester + S-Adenosyl-L-methionine <=> Divinylprotochlorophyllide + 5'-Deoxyadenosine + L-Methionine [EC 1.21.98.3]. Catalysed by anaerobic magnesium-protoporphyrin IX monomethyl ester cyclase (bchE, K04034).
* 13(1)-Hydroxy-magnesium-protoporphyrin IX 13-monomethyl ester => 13(1)-Oxo-magnesium-protoporphyrin IX 13-monomethyl ester. Reaction R06269: 13(1)-Hydroxy-magnesium-protoporphyrin IX 13-monomethyl ester + S-Adenosyl-L-methionine <=> 13(1)-Oxo-magnesium-protoporphyrin IX 13-monomethyl ester + 5'-Deoxyadenosine + L-Methionine [EC 1.21.98.3]. Catalysed by anaerobic magnesium-protoporphyrin IX monomethyl ester cyclase (bchE, K04034).
* Magnesium protoporphyrin monomethyl ester => 13(1)-Hydroxy-magnesium-protoporphyrin IX 13-monomethyl ester. Reaction R06268: Magnesium protoporphyrin monomethyl ester + S-Adenosyl-L-methionine + H2O <=> 13(1)-Hydroxy-magnesium-protoporphyrin IX 13-monomethyl ester + 5'-Deoxyadenosine + L-Methionine [EC 1.21.98.3]. Catalysed by anaerobic magnesium-protoporphyrin IX monomethyl ester cyclase (bchE, K04034).
* Heme <=> Biliverdin + Fe2+. Reaction R00311: Heme + 3 [Reduced NADPH---hemoprotein reductase] + 3 Oxygen <=> Biliverdin + CO + Fe2+ + 3 [Oxidized NADPH---hemoprotein reductase] + 3 H2O [EC 1.14.14.18]. Catalysed by heme oxygenase 1 (HMOX1, K00510); heme oxygenase 2 (HMOX2, K21418). Genes: human HMOX1, HMOX2.
* Fe2+ => Fe3+. Reaction R00078: Oxygen + 4 Fe2+ + 4 H+ <=> 4 Fe3+ + 2 H2O [EC 1.16.3.1]. Catalysed by ferritin heavy chain (FTH1, K00522); bacterioferritin (bfr, K03594); ceruloplasmin (CP, K13624); ferritin light chain (FTL, K13625); hephaestin (HEPH, K14735); ferritin, mitochondrial (FTMT, K18495); frataxin (FXN, K19054); bacterioferritin B (bfrB, K22336); multicopper oxidase (mmcO, K22552). Genes: human FTH1, FTMT, CP, FTL, HEPHL1, HEPH, FXN; budding yeast YFH1; Arabidopsis FER4, FER2, FER3, FER1, FH; E. coli bfr.
* Biliverdin => Bilirubin. Reaction R02391: Bilirubin + NAD+ <=> Biliverdin + NADH + H+ [EC 1.3.1.24]. Catalysed by biliverdin reductase (BLVRA, bvdR, K00214); biliverdin reductase / flavin reductase (BLVRB, K05901). Genes: human BLVRA, BLVRB.
* Bilirubin => Bilirubin beta-diglucuronide. Reaction R02389: 2 UDP-glucuronate + Bilirubin <=> 2 UDP + Bilirubin beta-diglucuronide [EC 2.4.1.17]. Catalysed by glucuronosyltransferase (UGT, K00699). Genes: human UGT2B11, UGT2A1, UGT2B28, UGT1A10, UGT1A8, UGT1A7, UGT1A6, UGT1A5, UGT1A9, UGT1A4, UGT1A1, UGT1A3, UGT2A2, UGT2B4, UGT2B7, UGT2B10, UGT2B15, UGT2B17, UGT2A3.
* Bilirubin beta-diglucuronide => D-Urobilinogen. Reaction R04979: Bilirubin beta-diglucuronide + 2 H2O + 3 Reduced acceptor <=> D-Urobilinogen + 2 D-Glucuronate + 3 Acceptor [EC 3.2.1.31, 1.-.-.-]. Catalysed by beta-glucuronidase (uidA, GUSB, K01195). Genes: human GUSB; E. coli uidA.
* D-Urobilinogen => D-Urobilin. Reaction R00070: 2 D-Urobilinogen + Oxygen <=> 2 D-Urobilin + 2 H2O. Non-enzymatic.
* D-Urobilinogen => I-Urobilinogen. Reaction R06256: D-Urobilinogen + 2 H+ <=> I-Urobilinogen.
* I-Urobilinogen => Urobilin. Reaction R06254: 2 I-Urobilinogen + Oxygen <=> 2 Urobilin + 2 H2O. Non-enzymatic.
* I-Urobilinogen => L-Urobilinogen. Reaction R06257: I-Urobilinogen + 4 H+ <=> L-Urobilinogen.
* L-Urobilinogen => L-Urobilin. Reaction R06255: 2 L-Urobilinogen + Oxygen <=> 2 L-Urobilin + 2 H2O. Non-enzymatic.
* Bilirubin => Biliverdin. Reaction R02394: 2 Bilirubin + Oxygen <=> 2 Biliverdin + 2 H2O [EC 1.3.3.5]. Catalysed by bilirubin oxidase (K08100).
* Biliverdin => Bilirubin. Reaction R02393: Bilirubin + NADP+ <=> Biliverdin + NADPH + H+ [EC 1.3.1.24]. Catalysed by biliverdin reductase (BLVRA, bvdR, K00214); biliverdin reductase / flavin reductase (BLVRB, K05901). Genes: human BLVRA, BLVRB.
* Biliverdin => (3Z)-Phytochromobilin. Reaction R03678: (3Z)-Phytochromobilin + 2 Oxidized ferredoxin <=> Biliverdin + 2 Reduced ferredoxin [EC 1.3.7.4]. Catalysed by phytochromobilin:ferredoxin oxidoreductase (HY2, K08101). Genes: Arabidopsis HY2.
* (3Z)-Phytochromobilin => (3Z)-Phycocyanobilin. Reaction R05040: (3Z)-Phycocyanobilin + Acceptor <=> (3Z)-Phytochromobilin + Reduced acceptor + 2 H+.
* Biliverdin => (3Z)-Phycocyanobilin. Reaction R05817: Biliverdin + 4 Reduced ferredoxin <=> (3Z)-Phycocyanobilin + 4 Oxidized ferredoxin [EC 1.3.7.5]. Catalysed by phycocyanobilin:ferredoxin oxidoreductase (pcyA, K05371).
* Biliverdin => 15,16-Dihydrobiliverdin. Reaction R05818: Biliverdin + Reduced ferredoxin <=> 15,16-Dihydrobiliverdin + Oxidized ferredoxin [EC 1.3.7.2]. Catalysed by 15,16-dihydrobiliverdin:ferredoxin oxidoreductase (pebA, K05369).
* 15,16-Dihydrobiliverdin => (3Z)-Phycoerythrobilin. Reaction R05819: 15,16-Dihydrobiliverdin + Reduced ferredoxin <=> (3Z)-Phycoerythrobilin + Oxidized ferredoxin [EC 1.3.7.3]. Catalysed by phycoerythrobilin:ferredoxin oxidoreductase (pebB, K05370).
* (3Z)-Phycoerythrobilin => (3Z)-Phycocyanobilin. Reaction R04978: (3Z)-Phycocyanobilin <=> (3Z)-Phycoerythrobilin.
* Biliverdin => (3Z)-Phycoerythrobilin. Reaction R09491: (3Z)-Phycoerythrobilin + 2 Oxidized ferredoxin <=> Biliverdin + 2 Reduced ferredoxin [EC 1.3.7.6]. Catalysed by Prochlorococcus phage phycoerythrobilin synthase (pebS, K21796).
* Biliverdin => Bilirubin. Reaction R12481: Bilirubin + Oxidised coenzyme F420-(gamma-Glu)n <=> Biliverdin + Reduced coenzyme F420-(gamma-Glu)n [EC 1.3.98.-]. Catalysed by F420H(2)-dependent biliverdin reductase (K23825).
* Reaction R00312: Heme <=> Cytochrome a.
* Reaction R00313: Heme <=> Catalase.
* Reaction R00314: Heme <=> Peroxidase.
* Heme => Cytochrome c. Reaction R02480: Cytochrome c <=> Apocytochrome c + Heme [EC 4.4.1.17]. Catalysed by cytochrome c heme-lyase (HCCS, K01764). Genes: human HCCS; budding yeast CYC3, CYT2.
* Heme => Hemoglobin. Reaction R03684: Hemoglobin <=> Globin + Heme.
* Hemoglobin <=> Oxyhemoglobin. Reaction R03682: Hemoglobin + Oxygen <=> Oxyhemoglobin.
* Heme => Myoglobin. Reaction R04977: Myoglobin <=> Globin + Heme.
* Heme => Heme O. Reaction R07411: Heme + H2O + trans,trans-Farnesyl diphosphate <=> Heme O + Diphosphate [EC 2.5.1.141]. Catalysed by heme o synthase (COX10, ctaB, K02257). Genes: human COX10; budding yeast COX10; Arabidopsis COX10; E. coli cyoE.
* Heme O => Heme A. Reaction R07412: Heme O + H2O + 2 Acceptor <=> Heme A + 2 Reduced acceptor [EC 1.17.99.9]. Catalysed by heme a synthase (COX15, ctaA, K02259). Genes: human COX15; budding yeast COX15; Arabidopsis COX15.
* Heme => 5-Oxo-delta-bilirubin + Fe2+. Reaction R10468: Heme + 5 Reduced acceptor + 4 Oxygen <=> 5-Oxo-delta-bilirubin + Fe2+ + Formaldehyde + 5 Acceptor + 4 H2O [EC 1.14.99.48]. Catalysed by heme oxygenase (staphylobilin-producing) (isdG, isdI, K07145).
* Heme => Biliverdin + Fe2+. Reaction R11579: Heme + 6 Reduced ferredoxin + 3 Oxygen + 6 H+ <=> Biliverdin + Fe2+ + CO + 6 Oxidized ferredoxin + 3 H2O [EC 1.14.15.20]. Catalysed by heme oxygenase (biliverdin-producing, ferredoxin) (HO, pbsA1, K21480). Genes: Arabidopsis HO4, HO3, TED4.
* Heme => Biliverdin-IX-delta + Fe2+. Reaction R11816: Heme + 3 Reduced acceptor + 3 Oxygen <=> Biliverdin-IX-delta + CO + Fe2+ + 3 Acceptor + 3 H2O [EC 1.14.99.58]. Catalysed by heme oxygenase (biliverdin-IX-beta and delta-forming) (pigA, hemO, K07215); heme oxygenase (biliverdin-IX-beta and delta-forming) (hutZ, hugZ, K07226).
* Heme => Biliverdin-IX-beta + Fe2+. Reaction R11817: Heme + 3 Reduced acceptor + 3 Oxygen <=> Biliverdin-IX-beta + CO + Fe2+ + 3 Acceptor + 3 H2O [EC 1.14.99.58]. Catalysed by heme oxygenase (biliverdin-IX-beta and delta-forming) (pigA, hemO, K07215); heme oxygenase (biliverdin-IX-beta and delta-forming) (hutZ, hugZ, K07226).
* Adenosyl cobinamide => Adenosyl cobyrinate hexaamide. Reaction R05226: Adenosyl cobyrinate hexaamide + (R)-1-Aminopropan-2-ol <=> Adenosyl cobinamide + H2O [EC 3.5.1.90]. Catalysed by adenosylcobinamide hydrolase (cbiZ, K08260).
* Cobamide coenzyme => Adenosyl cobinamide phosphate. Reaction R12857: Cobamide coenzyme + H2O <=> Adenosyl cobinamide phosphate + alpha-Ribazole. Catalysed by adenosylcobalamin phosphodiesterase (cbiR, K25496).
* Reaction R12697: 12,18-Didecarboxysiroheme <=> Dihydro-heme d1.
* Dihydro-heme d1 => Heme d1. Reaction R12698: Dihydro-heme d1 + Acceptor <=> Heme d1 + Reduced acceptor. Catalysed by dihydro-heme d1 dehydrogenase (nirN, K24867).
* Aquacob(III)alamin => Cob(II)alamin. Reaction R00097: Cob(II)alamin <=> Aquacob(III)alamin.
* Cob(II)alamin => Cob(I)alamin. Reaction R00099: Cob(I)alamin <=> Cob(II)alamin.
* Cob(I)alamin => Cobamide coenzyme. Reaction R01492: ATP + Cob(I)alamin <=> Triphosphate + Cobamide coenzyme [EC 2.5.1.154, 2.5.1.17]. Catalysed by cob(I)alamin adenosyltransferase (MMAB, pduO, K00798); ethanolamine utilization cobalamin adenosyltransferase (eutT, K04032); cob(I)alamin adenosyltransferase (cobA, btuR, K19221). Genes: human MMAB; E. coli eutT, btuR.
* Cyanocobalamin => Cob(I)alamin. Reaction R02999: Cyanide ion + Cob(I)alamin + NADP+ <=> Cyanocobalamin + NADPH [EC 1.16.1.6]. Enzyme: cyanocobalamin reductase.
* Transferrin[Fe(III)]2 => Transferrin[Fe(II)]2. Reaction R04123: Transferrin[Fe(II)]2 + NAD+ + H+ <=> Transferrin[Fe(III)]2 + NADH [EC 1.16.1.2]. Enzyme: diferric-transferrin reductase.
* Transferrin[Fe(II)]2 <=> Apotransferrin + Fe2+. Reaction R04124: Transferrin[Fe(II)]2 <=> Apotransferrin + 2 Fe2+.
* Transferrin[Fe(III)]2 <=> Fe3+ + Apotransferrin. Reaction R04155: Transferrin[Fe(III)]2 <=> Apotransferrin + 2 Fe3+.
* L-Threonine => L-Threonine O-3-phosphate. Reaction R06531: L-Threonine + ATP <=> L-Threonine O-3-phosphate + ADP [EC 2.7.1.177]. Catalysed by L-threonine kinase (pduX, K16651).
* L-Threonine O-3-phosphate => D-1-Aminopropan-2-ol O-phosphate. Reaction R06530: L-Threonine O-3-phosphate <=> D-1-Aminopropan-2-ol O-phosphate + CO2 [EC 4.1.1.81]. Catalysed by threonine-phosphate decarboxylase (cobD, K04720).
* Cobinamide => Adenosyl cobinamide. Reaction R07268: ATP + Cobinamide <=> Triphosphate + Adenosyl cobinamide [EC 2.5.1.17]. Catalysed by cob(I)alamin adenosyltransferase (MMAB, pduO, K00798); cob(I)alamin adenosyltransferase (cobA, btuR, K19221). Genes: human MMAB; E. coli btuR.
* Links Bacteriochlorophyllide d and Bacteriochlorophyllide c. Reaction R09063: Bacteriochlorophyllide d + S-Adenosyl-L-methionine <=> Bacteriochlorophyllide c + S-Adenosyl-L-homocysteine [EC 2.1.1.333]. Catalysed by bacteriochlorophyllide d C-20 methyltransferase (bchU, K13604).
* Bacteriochlorophyllide c => Bacteriochlorophyll c. Reaction R09064: Bacteriochlorophyllide c + trans,trans-Farnesyl diphosphate <=> Bacteriochlorophyll c + Diphosphate [EC 2.5.1.-]. Catalysed by bacteriochlorophyll c synthase (bchK, K13605).
* Bacteriochlorophyllide c => Bacteriochlorophyllide e. Reaction R11710: 2 S-Adenosyl-L-methionine + Bacteriochlorophyllide c + H2O <=> Bacteriochlorophyllide e + 2 5'-Deoxyadenosine + 2 L-Methionine [EC 1.17.98.2]. Catalysed by bacteriochlorophyllide c C-7(1)-hydroxylase (bciD, K21312).
* Links Bacteriochlorophyllide d and Bacteriochlorophyll d. Reaction R09065: Bacteriochlorophyllide d + trans,trans-Farnesyl diphosphate <=> Bacteriochlorophyll d + Diphosphate [EC 2.5.1.-]. Catalysed by bacteriochlorophyll c synthase (bchK, K13605).
* Ferritin <=> Fe3+ + Apoferritin. Reaction R09422: Apoferritin + n Fe3+ <=> Ferritin.
* Aminoimidazole ribotide => 5-Hydroxybenzimidazole. Reaction R11919: Aminoimidazole ribotide + S-Adenosyl-L-methionine + Reduced acceptor <=> 5-Hydroxybenzimidazole + 5'-Deoxyadenosine + L-Methionine + Formate + Ammonia + Orthophosphate + Acceptor [EC 4.1.99.23]. Catalysed by 5-hydroxybenzimidazole synthase (bzaA_B, K22465); 5-hydroxybenzimidazole synthase (bzaF, K22466).
* 5-Hydroxybenzimidazole => 5-Methoxybenzimidazole. Reaction R12854: S-Adenosyl-L-methionine + 5-Hydroxybenzimidazole <=> S-Adenosyl-L-homocysteine + 5-Methoxybenzimidazole [EC 2.1.1.405, 2.1.1.-]. Catalysed by 5-hydroxybenzimidazole ribotide O-methyltransferase (bzaC, K25497).
* Reaction R12855: 5-Methoxybenzimidazole <=> 5-Methoxy-6-methylbenzimidazole. Catalysed by 5-methoxybenzimidazole methyltransferase (bzaD, K25498).
* Reaction R12856: 5-Methoxy-6-methylbenzimidazole <=> Dimethylbenzimidazole. Catalysed by 5-methoxy-6-methylbenzimidazole methyltransferase (bzaE, K25499).

Other compounds on the map:
* (R)-1-Aminopropan-2-ol (C03194)
* Zn-Bacteriochlorophyll a (C11851)

Modules:
* Heme biosynthesis, plants and bacteria, glutamate => heme (M00121)
* Cobalamin biosynthesis, cobyrinate a,c-diamide => cobalamin (M00122)
* Heme biosynthesis, animals and fungi, glycine => heme (M00868)
* Siroheme biosynthesis, glutamyl-tRNA => siroheme (M00846)
* Heme biosynthesis, archaea, siroheme => heme (M00847)
* Coenzyme F430 biosynthesis, sirohydrochlorin => coenzyme F430 (M00836)
* Heme biosynthesis, bacteria, glutamyl-tRNA => coproporphyrin III => heme (M00926)
* Cobalamin biosynthesis, aerobic, uroporphyrinogen III => precorrin 2 => cobyrinate a,c-diamide (M00925)
* Cobalamin biosynthesis, anaerobic, uroporphyrinogen III => sirohydrochlorin => cobyrinate a,c-diamide (M00924)

Network elements (human):
* Heme biosynthesis (N00601)

Related pathways:
* Purine metabolism (map00230)
* Alanine, aspartate and glutamate metabolism (map00250)
* Glycine, serine and threonine metabolism (map00260)
* Riboflavin metabolism (map00740)

Cross-references:
* GO: 0006778

References:
* Woodcock SC et al. Effect of mutations in the transmethylase and dehydrogenase/chelatase domains of sirohaem synthase (CysG) on sirohaem and cobalamin biosynthesis. Biochem J 330:121-9 (1998) PMID:9461500
* Johansson P and Hederstedt L. Organization of genes for tetrapyrrole biosynthesis in gram--positive bacteria. Microbiology 145 ( Pt 3):529-38 (1999) doi:10.1099/13500872-145-3-529
* Maggio-Hall LA and Escalante-Semerena JC. In vitro synthesis of the nucleotide loop of cobalamin by Salmonella typhimurium enzymes. Proc Natl Acad Sci U S A 96:11798-803 (1999) doi:10.1073/pnas.96.21.11798
* Roper JM et al. The enigma of cobalamin (Vitamin B12) biosynthesis in Porphyromonas gingivalis. Identification and characterization of a functional corrin pathway. J Biol Chem 275:40316-23 (2000) doi:10.1074/jbc.M007146200
* Scott AI and Roessner CA. Biosynthesis of cobalamin (vitamin B(12)). Biochem Soc Trans 30:613-20 (2002) doi:10.1042/bst0300613
* Warren MJ et al. The biosynthesis of adenosylcobalamin (vitamin B12). Nat Prod Rep 19:390-412 (2002) doi:10.1039/b108967f
* Roessner CA et al. Isolation and characterization of 14 additional genes specifying the anaerobic biosynthesis of cobalamin (vitamin B12) in Propionibacterium freudenreichii (P. shermanii). Microbiology 148:1845-53 (2002) doi:10.1099/00221287-148-6-1845
* Frankenberg N et al. Functional genomic analysis of the HY2 family of ferredoxin-dependent bilin reductases from oxygenic photosynthetic organisms. Plant Cell 13:965-78 (2001) doi:10.1105/tpc.13.4.965
* Chew AG and Bryant DA. Chlorophyll biosynthesis in bacteria: the origins of structural and functional diversity. Annu Rev Microbiol 61:113-29 (2007) doi:10.1146/annurev.micro.61.080706.093242
* Frigaard NU et al. Chlorobium tepidum: insights into the structure, physiology, and metabolism of a green sulfur bacterium derived from the complete genome sequence. Photosynth Res 78:93-117 (2003) doi:10.1023/B:PRES.0000004310.96189.b4
* Deery E et al. An enzyme-trap approach allows isolation of intermediates in cobalamin biosynthesis. Nat Chem Biol 8:933-40 (2012) doi:10.1038/nchembio.1086
* Moore SJ et al. Elucidation of the anaerobic pathway for the corrin component of cobalamin (vitamin B12). Proc Natl Acad Sci U S A 110:14906-11 (2013) doi:10.1073/pnas.1308098110
* PubMed ids linked to this entry: 10217486, 10518530, 11007789, 11283349, 12055304, 12195810, 12196148, 16245042, 17506685, 23042036, 23922391, 9461500
